Kinase: EPHA4 (EPH receptor A4)
Species: Homo sapiens
Database: PhosphoSitePlus kinase-substrate dataset
Notation: residue and position, then seven residues on each side, with modifiable residues in lower case

Substrates (2):
- EPHA4 (EPH receptor A4): Y779 EDDPEAAyTtRGGKI in PK_Tyr_Ser-Thr (in vitro); Y602 tyVDPFtyEDPNQAV in EphA2_TM (in vitro); Y596 LNQGVRtyVDPFtyE in EphA2_TM (in vitro)
- GMPR (guanosine monophosphate reductase): Y267 GRKLKLFyGMssDtA in IMPDH (in vivo and in vitro)
